Text mining of the figure suggests these Homo sapiens genes: LINC01152, MAML2, RBPJ, MIR466, SRSF1
Text mining of the figure suggests these Mus musculus genes: Maml2, Rbpj, Mir466, Srsf1

Caption: The schematic diagram describing the molecular mechanism of LINC01152 in GBM cells.
Paper: LINC01152 upregulates MAML2 expression to modulate the progression of glioblastoma multiforme via Notch signaling pathway. Jianheng Wu, et al. Cell Death Dis. 2021 Jan;12(1):115. PMC7822850, F8
Pathway figure: LINC01152 upregulates MAML2 expression to modulate the progression of glioblastoma multiforme via Notch signaling pathway
